L-serine biosynthesis in Yersinia pseudotuberculosis serotype I (strain IP32953)

Class: Amino-acid biosynthesis

Sub-pathway: L-serine from 3-phospho-D-glycerate
Step 2 of 3: Phosphoserine aminotransferase, gene serC (YPTB1414), UniProt Q66CI9, EC 2.6.1.52
  O-phospho-L-serine + 2-oxoglutarate = 3-phosphooxypyruvate + L-glutamate [RHEA:14329]
  4-(phosphooxy)-L-threonine + 2-oxoglutarate = (R)-3-hydroxy-2-oxo-4-phosphooxybutanoate + L-glutamate [RHEA:16573]
  Cofactors: pyridoxal 5'-phosphate
  Location: Cytoplasm
  Function: Catalyzes the reversible conversion of 3-phosphohydroxypyruvate to phosphoserine and of 3-hydroxy-2-oxo-4-phosphonooxybutanoate to phosphohydroxythreonine.
  Evidence for the pathway: by sequence model
